Pathway figure: Metabolic changes in the heart with mutation of the Na,K‐ATPase A2 isoform
Paper: Migraine‐Associated Mutation in the Na,K‐ATPase Leads to Disturbances in Cardiac Metabolism and Reduced Cardiac Function. Christian Staehr, et al. J Am Heart Assoc. 2022 Apr 5;11(7):e021814. PMC9075430, F8

Caption: Migraine‐associated mutation led to reduced expression of the Na,K‐ATPase α2 isoform that, in turn, increased the expression of the α1 isoform. This was associated with unbalanced signaling of the Src/Ras/Erk1/2 pathway, leading to uncoupling of the electron transport chain. Mitochondrial uncoupling in combination with heart failure–associated metabolic shift toward fetal programming accompanied by increased level of lactic acid and H+ leak through the inner mitochondrial membrane led to oxidative stress. Oxidative stress further increases H+ leak across the inner mitochondrial membrane and thus establishes a positive feedback loop. This was associated with ventricular dilation and reduced cardiac performance. Pathological conditions are identified in red font, red arrows, and red text boxes. LDH indicates lactate dehydrogenase; PDH, pyruvate dehydrogenase; and TCA, tricarboxylic acid.
